Pathway: glycogen biosynthesis
Organism: Escherichia coli O9:H4 (strain HS)

Class: Glycan biosynthesis

Member: Glycogen synthase, gene glgA (EcHS_A3629), UniProt A8A5N9, EC 2.4.1.21
  [(1->4)-alpha-D-glucosyl](n) + ADP-alpha-D-glucose = [(1->4)-alpha-D-glucosyl](n+1) + ADP + H(+) [RHEA:18189]
  Function: Synthesizes alpha-1,4-glucan chains using ADP-glucose.
  Evidence for the pathway: by sequence model
Member: 1,4-alpha-glucan branching enzyme GlgB, gene glgB (EcHS_A3632), UniProt A8A5P2, EC 2.4.1.18
  Transfers a segment of a (1->4)-alpha-D-glucan chain to a primary hydroxy group in a similar glucan chain.
  Function: Catalyzes the formation of the alpha-1,6-glucosidic linkages in glycogen by scission of a 1,4-alpha-linked oligosaccharide from growing alpha-1,4-glucan chains and the subsequent attachment of the oligosaccharide to the alpha-1,6 position.
  Evidence for the pathway: by sequence model
Member: Glucose-1-phosphate adenylyltransferase, gene glgC (EcHS_A3630), UniProt A8A5P0, EC 2.7.7.27
  alpha-D-glucose 1-phosphate + ATP + H(+) = ADP-alpha-D-glucose + diphosphate [RHEA:12120]
  Regulation: Allosterically activated by fructose-1,6-bisphosphate (F16BP) and inhibited by AMP.
  Function: Involved in the biosynthesis of ADP-glucose, a building block required for the elongation reactions to produce glycogen. Catalyzes the reaction between ATP and alpha-D-glucose 1-phosphate (G1P) to produce pyrophosphate and ADP-Glc.
  Evidence for the pathway: by sequence model
